Pathway: dUMP biosynthesis
Organism: Shewanella sp. (strain MR-4)

Class: Pyrimidine metabolism

Sub-pathway: dUMP from dCTP (dUTP route)
Step 1 of 2: dCTP deaminase, gene dcd (Shewmr4_1658), UniProt Q0HJN3, EC 3.5.4.13
  dCTP + H2O + H(+) = dUTP + NH4(+) [RHEA:22680]
  Function: Catalyzes the deamination of dCTP to dUTP.
  Evidence for the pathway: by sequence model
Step 2 of 2: Deoxyuridine 5'-triphosphate nucleotidohydrolase, gene dut (Shewmr4_3599), UniProt Q0HE54, EC 3.6.1.23
  dUTP + H2O = dUMP + diphosphate + H(+) [RHEA:10248]
  Cofactors: Mg(2+)
  Evidence for the pathway: by sequence model
